Participants:
- quercetin [quercetin-7-olate]: CHEBI:57694; formula C15H9O7, charge -1; SMILES O=c1c(O)c(-c2ccc(O)c(O)c2)oc2cc([O-])cc(O)c12
- S-adenosyl-L-methionine [S-adenosyl-L-methionine zwitterion]: CHEBI:59789; formula C15H23N6O5S, charge 1; SMILES C[S+](CC[C@H]([NH3+])C(=O)[O-])C[C@H]1O[C@@H](n2cnc3c(N)ncnc32)[C@H](O)[C@@H]1O
- rhamnetin [rhamnetin-3-olate]: CHEBI:192706; formula C16H11O7, charge -1; SMILES COc1cc(O)c2c(=O)c([O-])c(-c3ccc(O)c(O)c3)oc2c1
- S-adenosyl-L-homocysteine [S-adenosyl-L-homocysteine zwitterion]: CHEBI:57856; formula C14H20N6O5S, charge 0; SMILES Nc1ncnc2c1ncn2[C@@H]1O[C@H](CSCC[C@H]([NH3+])C(=O)[O-])[C@@H](O)[C@H]1O
- H(+) [hydron]: CHEBI:15378; formula H, charge 1; SMILES [H+]
Reaction SMILES (left to right): O=C1C(O)=C(C2=CC(O)=C(O)C=C2)OC2=C1C(O)=CC([O-])=C2.C[S+](CC[C@H]([NH3+])C(=O)[O-])C[C@H]1O[C@@H](N2C=NC3=C2N=CN=C3N)[C@H](O)[C@@H]1O>>COC1=CC2=C(C(=O)C([O-])=C(C3=CC(O)=C(O)C=C3)O2)C(O)=C1.NC1=NC=NC2=C1N=CN2[C@@H]1O[C@H](CSCC[C@H]([NH3+])C(=O)[O-])[C@@H](O)[C@H]1O.[H+]
Status: approved, chemically balanced.

Enzymes curated in Swiss-Prot (4 proteins, 3 organisms):
- Mentha piperita (Peppermint) (Mentha aquatica x Mentha spicata): OMT1B, Flavonoid 7-O-methyltransferase 1B (Q6VMW1; physiological direction left-to-right; experimental; PMID:14697269); OMT1A, Flavonoid 7-O-methyltransferase 1A (Q6VMW2; physiological direction left-to-right; experimental; PMID:14697269)
- Solanum habrochaites (Wild tomato) (Lycopersicon hirsutum): MOMT2, Myricetin 7/4'-O-methyltransferase 2 (F2YTN5; physiological direction left-to-right; experimental; PMID:21343428)
- Solanum lycopersicum (Tomato) (Lycopersicon esculentum): MOMT2, Myricetin 7/4'-O-methyltransferase 2 (A0A3Q7GYG2; physiological direction left-to-right; by similarity)

Literature: PMID:14697269, PMID:21343428

These participants make up RHEA:73115: quercetin + S-adenosyl-L-methionine = rhamnetin + S-adenosyl-L-homocysteine + H(+)
Gene Ontology function: GO:0102432 quercetin 7-O-methyltransferase activity
Cross-references: MetaCyc RXN-13906
